Causal activity model. Organism: Saccharomyces cerevisiae S288C.

Other statements:
- NDL1 (located in peroxisome) [PMID 36164978]

Gene products: NDL1

Model: enabled by NDL1 Scer